GPR30-mediated signaling
G-Protein-Coupled Receptor 30 Mediates Rapid Neuroprotective Effects of Estrogen via Depression of NR2B-Containing NMDA Receptors. Shui-bing Liu, et al. J Neurosci. 2012 Apr 4;32(14):4887-4900. PMC6620914, Figure 11

Schematic of GPR30-mediated signaling. GPR30, a G-protein-coupled receptor, activates heterotrimeric G-proteins, which in turn activates multiple effectors, including adenylyl cyclase (resulting in cAMP production), the phosphorylation of ERK1/2, and Src. The latter appears to be involved in the activation of transactivation of EGFRs via a G-protein-dependent pathway. The activated ERK by GPR30 agonist inhibits p-DAPK1 from dephosphorylating to the active form (DAPK1). This leads to the inhibition of active DAPK1 binding with the NR2B, and then phosphorylated NR2B at Ser-1303. The phosphorylated NR2B at Ser-1303 enhances the function of NMDARs, which causes the overload of Ca2+. The GPR30 is also shown to directly activate the PI3K/Akt survival signaling cascades.
